Avilamycin biosynthetic gene cluster (DoBISCUIT) (part 2 of 3)

Organism: Streptomyces viridochromogenes; strain Tü57

- aviD (Avil_00220, AF333038 21692-22759, +): putative glucose-1-phosphate thymidylyltransferase putative dTDP-glucose synthase. D-olivose 2-deoxy-D-evalose; 2.3 modification addition of sugar moiety; EC 2.7.7.24
  note: AviD
  PMID 9335272: Cloning of an avilamycin biosynthetic gene cluster from Streptomyces viridochromogenes Tu57. (J Bacteriol. , 1997) PMID 11410376: Biosynthesis of the orthosomycin antibiotic avilamycin A: deductions from the molecular analysis of the avi biosynthetic gene cluster of Streptomyces viridochromogenes Tu57 and production of new antibiotics. (Chem Biol. , 2001) PMID 16242656: Genes encoding enzymes responsible for biosynthesis of L-lyxose and attachment of eurekanate during avilamycin biosynthesis. (Chem Biol. , 2005) Curator's comment: [PMID:9335272] Avilamycin生合成遺伝子クラスターの報告。 ORF1-4(orf1, aviM, aviD, aviE)のcloningをしている。 このORFは、ORF3(aviD)。 aviD, aviEの各欠損株は、avilamycinを産生することができないことからavilamycin生合成に必須であることを示した。 aviDとaviEはavilamycinsのcomponentである6-deoxyhexoses(D-olivoseや2-deoxy-D-evalose)生合成の初期段階に関与すると推測している。 --- [PMID:11410376] Avilamycin生合成遺伝子クラスターの報告。 完全長のcloning解析。 AviD: dTDP-glucose synthetase from S. griseus [Proposed function:Sugar biosynthesis (D-olivose, 2-deoxy-D-evalose)] このORFの機能解析はされていない。 L-lyxoseの合成は、pentose phosphate pathwayで合成されるD-ribose-5-phosphateから開始すると推測している。 --- [PMID:16242656] L-lyxose生合成に関与するORFの報告。 ラべリングしたグルコースを添加した培地を用いその培養生産物を解析したところ、C-1 positionで13Cの出現が増加したことからすべての複合体の前駆体はD-glucoseを利用することを示した。 L-lyxoseの前駆体はribose-5-phosphateであるという仮定と対照的であった。 aviD欠損株はavilamycin誘導体を産生しなかった。 このORFの機能解析はされていない。 Related Reference ACC P08075 PmId PMID 3118332: Gene cluster for streptomycin biosynthesis in Streptomyces griseus: nucleotide sequence of three genes and an
- aviE1 (Avil_00230, AF333038 22810-23877, +): putative dTDP-glucose 4,6-dehydratase. D-olivose 2-deoxy-D-evalose; 2.3 modification addition of sugar moiety; EC 4.2.1.46
  note: AviE1
  PMID 9335272: Cloning of an avilamycin biosynthetic gene cluster from Streptomyces viridochromogenes Tu57. (J Bacteriol. , 1997) PMID 11410376: Biosynthesis of the orthosomycin antibiotic avilamycin A: deductions from the molecular analysis of the avi biosynthetic gene cluster of Streptomyces viridochromogenes Tu57 and production of new antibiotics. (Chem Biol. , 2001) Curator's comment: [PMID:9335272] Avilamycin生合成遺伝子クラスターの報告。 ORF1-4(orf1,aviM,aviD,aviE)のcloning。 このORFは、ORF4(aviE)。 S. griseusのdTDP-glucose dehydratase (StrE)と相同性を示す(55% identity)。 aviD, aviEの各欠損株は、avilamycin生合成能が欠損することからavilamycin生合成に必須であった。 aviDとaviEはavilamycinsのcomponentである6-deoxyhexoses(D-olivoseや2-deoxy-D-evalose)生合成の初期段階に関与すると推測している。 [PMID:11410376] Avilamycin生合成遺伝子クラスターの報告。 完全長のcloning解析。 AviE1:dTDP-glucose 4,6-dehydratase from S. spectabilis [Proposed function:Sugar biosynthesis (D-olivose, 2-deoxy-D-evalose)] このORFの機能解析はされていない。 Related Reference ACC A8WEY5 PmId Curator's comment: Streptomyces spectabilis dTDP-glucose 4,6-dehydratase_spcE pectinomycin生合成遺伝子SpcEの機能解析 大腸菌にてspcE発現・精製、酵素活性を見ている。dTDP-glucoseに対して基質特異性を示した。
- aviQ2 (Avil_00240, AF333038 23925-24953, +): putative NAD-dependent epimerase/dehydratase family protein. 2.3 modification addition of sugar moiety
  note: AviQ2
  PMID 11410376: Biosynthesis of the orthosomycin antibiotic avilamycin A: deductions from the molecular analysis of the avi biosynthetic gene cluster of Streptomyces viridochromogenes Tu57 and production of new antibiotics. (Chem Biol. , 2001) Curator's comment: avilamycin A生合成遺伝子クラスターの報告。 AviQ2: UDP-glucose 4-epimerase from T. maritima [Proposed function:Sugar biosynthesis] このORFについて機能解析はされていない。 AviQ1, AviQ2 or AviQ3がepimerization stepsに関与すると推定している。これらの遺伝子が機能する可能性のあるstepとして、4-O-methyl-D-fucose moiety生合成、2-O-isobutyryl-L-lyxose moiety生合成、methyleurekanate moiety生合成が挙げられている。しかし、AviQ1, AviQ2, AviQ3については正確な機能を予測することは難しいと記述している。 Related Reference ACC Q9L5C0 PmId Curator's comment: Bradyrhizobium japonicum UDP-galactose 4-epimerase_galE [3e-27 117 32.7] galEのcloningと特徴付け。 Escherichia coli galE mutantを相補することを確認している。B. japonicum galE geneはepimerase activityを示し、lipopolysaccharide synthesisやgalactose metabolism、あるいは両方に関与しているかもしれないと予測している。 また、galE mutant producesはO-antigenが欠落した異常なlipopolysaccharideを生産し、soybeanのnodulationに影響を与えることが示された。 ACC P13226 PmId PMID 3335481: ( , ) Curator's comment: Streptomyces lividans UDP-glucose 4-epimerase_galE (synonym:UDP-galactose 4-epimerase) [1e-21 98.2 33.55] S. lividans gal genes(galT, galE, galK)は大腸菌のgalE,galT,galK欠失株をそれぞれ相補し、galTEK operonはgalactose utilizationに関与することを示した。 Family/Domain FD IPR001509 Curator's comment: [IPR001509] NAD-dependent epimerase/dehydratase (Domain) Family: Epimerase (PF01370) NAD dependent epimerase/dehydratase family
- aviG5 (Avil_00250, AF333038 25011-25610, +): D-fucose C-4 O-methyltransferase. 4-O-methyl-D-fucose; 2.3 modification addition of sugar moiety; EC 2.1.1.-
  note: AviG5
  PMID 11410376: Biosynthesis of the orthosomycin antibiotic avilamycin A: deductions from the molecular analysis of the avi biosynthetic gene cluster of Streptomyces viridochromogenes Tu57 and production of new antibiotics. (Chem Biol. , 2001) PMID 15489167: Novel avilamycin derivatives with improved polarity generated by targeted gene disruption. (Chem Biol. , 2004) Curator's comment: [PMID:11410376] avilamycin A生合成遺伝子クラスターの報告。 AviG5:Putative methyltransferase from Aeropyrum pernix K1 [Proposed function:Modification (methylation)] AviG2,AviG3.AviG5,AviG6はavilamycin AのD-fucose moiety, D-mannose moiety, methyleurekanate moietyでメチル基を取り込むと推定している。 このORFの機能解析はされていない。 [PMID:15489167] AviG2, AviG5, AviG6の機能解析の報告。 AviG5はS-adenosylmethionine-dependent methyltransferasesで保存されているmotif I,motif IIを保存していた。 TLC, HPLC-UV, HPLC/ESI-MSにて、aviG5のみの欠損株は1つのメチル基の欠如を、aviG4とaviG5の欠損株は2つのメチル基の欠如を、aviG4とaviG2とaviG5の欠損株は3つのメチル基の欠如を確認した。 また、NMR解析(HMQC,HMBC)では、AviG5がD-fucose moietyのposition 4のhydroxyl groupをメチル化することを明らかにした。
- aviO1 (Avil_00260, AF333038 25761-26432, +): hypothetical protein. 5.3 uncharacterized protein (biosynthesis involved)
  note: AviO1
  PMID 11410376: Biosynthesis of the orthosomycin antibiotic avilamycin A: deductions from the molecular analysis of the avi biosynthetic gene cluster of Streptomyces viridochromogenes Tu57 and production of new antibiotics. (Chem Biol. , 2001) PMID 15640214: Genes involved in formation and attachment of a two-carbon chain as a component of eurekanate, a branched-chain sugar moiety of avilamycin A. (Appl Environ Microbiol. , 2005) Curator's comment: [PMID:11410376] Avilamycin生合成遺伝子クラスターの報告。 AviO1: L-proline 4-hydroxylase from Dactylosporangium sp. [Proposed function:C-O-C formation] このORFの機能解析はされていない。 [PMID:15640214] AviB1,AviB2,AviO1,AviO2,AviO3の機能解析の報告。 各欠損株を作製し、NMRにて構造解析を行っている。 aviO1, aviO2, aviO3は2-oxoglutarate-dependent enzymeをエンコードしていると推測され、avilamycin生合成においてC-C or O-C linkagesの形成に関与すると示唆された。 aviO1 or aviO3の不活性化はavilamycin生合成能が完全になくなり、培養液はantibiotic activityを全く示さなかった。したがって、avilamycin Aの生合成かあるいはその制御に関与していると推測された。機能は未知のままである。
- aviGT1 (Avil_00270, AF333038 26490-27782, +): putative glycosyltransferase. 2.3 modification addition of sugar moiety
  note: AviGT1
  PMID 11410376: Biosynthesis of the orthosomycin antibiotic avilamycin A: deductions from the molecular analysis of the avi biosynthetic gene cluster of Streptomyces viridochromogenes Tu57 and production of new antibiotics. (Chem Biol. , 2001) Curator's comment: avilamycin A生合成遺伝子クラスターの報告。 AviGT1: Glycosyltransferase from S. nogalater [Proposed function:Biosynthesis of the heptasaccharide chain] このORFについて機能解析はされていない。 AviGT1は、antibiotic biosynthesisに関与することが知られるglycosyltransferasesに似ている。 Related Reference ACC Q194P5 NITE Mith_00300 PmId PMID 9733697: Identification of two genes from Streptomyces argillaceus encoding glycosyltransferases involved in transfer of a disaccharide during biosynthesis of the antitumor drug mithramycin. (J Bacteriol. , 1998) Curator's comment: Streptomyces argillaceus Glycosyltransferase_mtmGI mtmGI,mtmGIIの機能解析 mtmGI,mtmGIIの不活性化株はmithramycinを合成出来なかった。両株の培養上清から検出した化合物の解析より、mtmGI,mtmGIIがtetracyclic mithramycin前駆体のC-12a-OやmithramycinoneのC-2-Oへsugur moietyの異なる数をattachするmithramycin生合成中間体のグリコシル化を行うことを示した。
- aviE2 (Avil_00280, AF333038 27779-28792, +): UDP-glucuronic acid decarboxylase. 2-O-isobutyryl-L-lyxose; 2.3 modification addition of sugar moiety
  note: AviE2
  PMID 11410376: Biosynthesis of the orthosomycin antibiotic avilamycin A: deductions from the molecular analysis of the avi biosynthetic gene cluster of Streptomyces viridochromogenes Tu57 and production of new antibiotics. (Chem Biol. , 2001) PMID 16242656: Genes encoding enzymes responsible for biosynthesis of L-lyxose and attachment of eurekanate during avilamycin biosynthesis. (Chem Biol. , 2005) Curator's comment: [PMID:11410376] Avilamycin生合成遺伝子クラスターの報告。 AviE2: dTDP-glucose 4,6-dehydratase from S. coelicolor A(3)2 [Proposed function:Sugar biosynthesis] このORFの機能解析はされていない。 [PMID:16242656(2005)] AviD,AviE2の機能解析の報告。 AviE2はeurekanate生合成に関与するNDP-glucose 4,6-dehydrataseではなく、UDP-L-lyxose形成に関与するUDP-glucuronic acid(UDP-GlcA) decarboxylaseであることを示した。 AviE2の配列はshort chain dehydrogenase/reductase superfamilyに属する、UDP-sugarsのC-4 positionを酸化する酵素がもつ保存モチーフや保存アミノ酸を全て保存していた。 aviE2の不活性株は、avilamycin誘導体を形成しなかった。 大腸菌で発現・精製し、UDP-GlcA decarboxylaseの特徴を示した。また、HPLC-MS,NMRで解析し反応産物はUDP-D-xyloseであった。反応速度論的解析より基質はNAD+特異的なUDP-GlcAであることを示した。
- aviG2 (Avil_00290, AF333038 28789-29511, +): D-mannose C-6 O-methyltransferase. 2,6-di-O-methyl-D-mannose; 2.3 modification addition of sugar moiety; EC 2.1.1.-
  note: AviG2
  PMID 11410376: Biosynthesis of the orthosomycin antibiotic avilamycin A: deductions from the molecular analysis of the avi biosynthetic gene cluster of Streptomyces viridochromogenes Tu57 and production of new antibiotics. (Chem Biol. , 2001) PMID 15489167: Novel avilamycin derivatives with improved polarity generated by targeted gene disruption. (Chem Biol. , 2004) Curator's comment: [PMID:11410376] avilamycin A生合成遺伝子クラスターの報告。 AviG2:Putative methyltransferase from D. radiodurans [Proposed function:Modification (methylation)] AviG2,AviG3.AviG5,AviG6はavilamycin AのD-fucose moiety, D-mannose moiety, methyleurekanate moietyでメチル基を取り込むと推定している。 このORFの機能解析はされていない。 [PMID:15489167] AviG2, AviG5, AviG6の機能解析の報告。 AviG2はS-adenosylmethionine-dependent methyltransferasesで保存されているmotif I,motif II,motif IIIを保存していた。 TLC, HPLC-UV, HPLC/ESI-MSにて、aviG2のみの欠損株は1つのメチル基の欠如を、aviG4とaviG2の欠損株は2つのメチル基の欠如を、aviG4とaviG2とaviG5の欠損株は3つのメチル基の欠如を確認した。 また、NMR解析(HMQC,HMBC)では、AviG2がD-mannose moietyのposition 6のhydroxyl groupをメチル化することを明らかにした。
- aviZ1 (Avil_00300, AF333038 29508-30500, +): putative oxidoreductase. 5.1 general function
  note: AviZ1
  PMID 11410376: Biosynthesis of the orthosomycin antibiotic avilamycin A: deductions from the molecular analysis of the avi biosynthetic gene cluster of Streptomyces viridochromogenes Tu57 and production of new antibiotics. (Chem Biol. , 2001) Curator's comment: avilamycin A生合成遺伝子クラスターの報告。 AviZ1: Putative oxidoreductase from P. aeruginosa PA01 [Proposed function:Sugar biosynthesis] このORFについて機能解析はされていない。 AviG1によるメチル化とAviZ1あるいはAviZ2によるketoreductaseにより、C-3 positionがメチル化された2-deoxy-D-evalose moietyの生合成が完了すると推定している。さらに、GDP-D-fucoseへの変換はAviZ1 or AviZ2 (4-ketoreduction) and AviQ1, AviQ2 or AviQ3(2-epimerization)によって触媒されるかもしれないとも推測している。 Related Reference ACC P80874 PmId Curator's comment: Bacillus subtilis General stress protein 69_yhdN AKR11A(iolS産物), AKR11B(yhdN)について。共にAldo-keto reductase (AKR) 11 familyに属する酵素。 結晶化, 構造解析より、AKR11A(IolS), AKR11B(YhdN)共にNADP(+)-bound forms. AKR11Bはbenzaldehydeやbutyraldehydeに対しても弱い活性があった。 AKR11AとBは配列の相同性は高いが、構造は若干異なり、基質特異性も異なることが推測されている。 Family/Domain FD IPR023210 Curator's comment: [IPR023210] NADP-dependent oxidoreductase domain (Domain)
- aviG6 (Avil_00310, AF333038 30514-31233, +): D-mannose C-2 O-methyltransferase. 2,6-di-O-methyl-D-mannose; 2.3 modification addition of sugar moiety; EC 2.1.1.-
  note: AviG6
  PMID 11410376: Biosynthesis of the orthosomycin antibiotic avilamycin A: deductions from the molecular analysis of the avi biosynthetic gene cluster of Streptomyces viridochromogenes Tu57 and production of new antibiotics. (Chem Biol. , 2001) PMID 15489167: Novel avilamycin derivatives with improved polarity generated by targeted gene disruption. (Chem Biol. , 2004) Curator's comment: [PMID:11410376] avilamycin A生合成遺伝子クラスターの報告。 AviG6:L-isoaspartate O-methyltransferase from A. pernix K1 [Proposed function:Modification (methylation)] AviG2,AviG3.AviG5,AviG6はavilamycin AのD-fucose moiety, D-mannose moiety, methyleurekanate moietyでメチル基を取り込むと推定している。 [PMID:15489167] AviG2, AviG5, AviG6の機能解析の報告。 AviG6はS-adenosylmethionine-dependent methyltransferasesで保存されているmotif Iを保存していた。 TLC, HPLC-UV, HPLC/ESI-MSにて、aviG4とaviG6の欠損株の培養上清は2つのメチル基の欠如を確認した。 また、NMR解析(HMQC,HMBC)では、AviG6がD-mannose moietyのposition 2のhydroxyl groupをメチル化することを明らかにした。
- aviO3 (Avil_00320, AF333038 31230-32174, +): hypothetical protein. 5.3 uncharacterized protein (biosynthesis involved)
  note: AviO3
  PMID 11410376: Biosynthesis of the orthosomycin antibiotic avilamycin A: deductions from the molecular analysis of the avi biosynthetic gene cluster of Streptomyces viridochromogenes Tu57 and production of new antibiotics. (Chem Biol. , 2001) PMID 15640214: Genes involved in formation and attachment of a two-carbon chain as a component of eurekanate, a branched-chain sugar moiety of avilamycin A. (Appl Environ Microbiol. , 2005) Curator's comment: [PMID:11410376] Avilamycin生合成遺伝子クラスターの報告。 AviO3: SnoK from S. nogalater [Proposed function:C-O-C formation] このORFの機能解析はされていない。 [PMID:15640214] AviB1,AviB2,AviO1,AviO2,AviO3の機能解析の報告。 各欠損株を作製し、NMRにて構造解析を行っている。 aviO1, aviO2, aviO3は2-oxoglutarate-dependent enzymeをエンコードしていると推測され、avilamycin生合成においてC-C or O-C linkagesの形成に関与すると示唆された。 aviO1 or aviO3の不活性化はavilamycin生合成能が完全になくなり、培養液はantibiotic activityを全く示さなかった。したがって、avilamycin Aの生合成かあるいはその制御に関与していると推測された。機能は未知のままである。
- aviG3 (Avil_00330, AF333038 32171-33004, +): putative methyltransferase. 3.2 modification methylation; EC 2.1.1.-
  PMID 11410376: Biosynthesis of the orthosomycin antibiotic avilamycin A: deductions from the molecular analysis of the avi biosynthetic gene cluster of Streptomyces viridochromogenes Tu57 and production of new antibiotics. (Chem Biol. , 2001) Curator's comment: avilamycin A生合成遺伝子クラスターの報告。 AviG3:Protein of unknown function from Rhodococcus erythropolis [Proposed function:Modification (methylation)] AviG2,AviG3,AviG5,AviG6はavilamycin AのD-fucose moiety, D-mannose moiety, methyleurekanate moietyでメチル基を取り込むと推定している。 このORFの機能解析はされていない。 Family/Domain FD IPR013216 Curator's comment: [IPR013216] Methyltransferase type 11 (Domain)
- aviX12 (Avil_00340, AF333038 33001-34191, +): D-glucose 2-epimerase. 2,6-di-O-methyl-D-mannose; 2.3 modification addition of sugar moiety; EC 5.1.3.-
  PMID 11410376: Biosynthesis of the orthosomycin antibiotic avilamycin A: deductions from the molecular analysis of the avi biosynthetic gene cluster of Streptomyces viridochromogenes Tu57 and production of new antibiotics. (Chem Biol. , 2001) PMID 16537546: The active conformation of avilamycin A is conferred by AviX12, a radical AdoMet enzyme. (J Biol Chem. , 2006) Curator's comment: [PMID:11410376] avilamycin A生合成遺伝子クラスターの報告。 AviX12: EryCV from S. erythraea [Proposed function:Unknown] このORFの機能解析はされていない。 [PMID:16537546] aviX12機能解析の報告。 aviX12不活性化株は、新規avilamycin誘導体gavibamycin N1を合成した。その構造は、avilamycin Aのmannose moietyのかわりにheptasaccharide chainの構成物がglucoseになっていた。 AviX12を大腸菌で発現、精製。radical AdoMetに存在するiron sulfur cluster [3Fe-4S]は精製したAviX12から検出した。一方で、Radical AdoMet enzymesで良く保存されている[4Fe-4S]は今回の実験では検出出来なかったと記述している。 著者らはdisaccharideはD-mannoseの代わりにD-glucoseから合成され、AviX12は全体のavilamycin moleculeが産生した後、glucose moietyのC-2 epimerizationに関与すると示した。
- aviABC1 (Avil_00350, AF333038 34188-35159, +): avilamycin resistance ABC transporter ATP-binding protein. 4.3 transport
  note: AviABC1
  PMID 11410376: Biosynthesis of the orthosomycin antibiotic avilamycin A: deductions from the molecular analysis of the avi biosynthetic gene cluster of Streptomyces viridochromogenes Tu57 and production of new antibiotics. (Chem Biol. , 2001) PMID 11181344: An ATP-binding cassette transporter and two rRNA methyltransferases are involved in resistance to avilamycin in the producer organism Streptomyces viridochromogenes Tu57. (Antimicrob Agents Chemother. , 2001) Curator's comment: [PMID:11181344] avilamycin耐性遺伝子(aviABC1,aviABC2,aviRa,aviRb)のクローニングと機能解析の報告。 aviABC1,aviABC2はそれぞれATP-bindingとmembrane proteinをコードする独立した遺伝子でtype I transporterに属すると推定している。 S. lividans TK66にaviABC1 plus aviABC2を導入した株は5mg/ml avilamycin containing platesで生育が可能であった。 [PMID:11410376] avilamycin A生合成遺伝子クラスターの報告。 AviABC1:DrrA from S. peucetius [Proposed function:Antibiotic transport]
- aviABC2 (Avil_00360, AF333038 35156-35953, +): avilamycin resistance ABC transporter permease protein. 4.3 transport
  note: AviABC2
  PMID 11410376: Biosynthesis of the orthosomycin antibiotic avilamycin A: deductions from the molecular analysis of the avi biosynthetic gene cluster of Streptomyces viridochromogenes Tu57 and production of new antibiotics. (Chem Biol. , 2001) PMID 11181344: An ATP-binding cassette transporter and two rRNA methyltransferases are involved in resistance to avilamycin in the producer organism Streptomyces viridochromogenes Tu57. (Antimicrob Agents Chemother. , 2001) Curator's comment: [PMID:11181344] avilamycin耐性遺伝子(aviABC1,aviABC2,aviRa,aviRb)のクローニングと機能解析の報告。 aviABC1,aviABC2はそれぞれATP-bindingとmembrane proteinをコードする独立した遺伝子でtype I transporterに属すると推定している。 S. lividans TK66にaviABC1 plus aviABC2を導入した株は5mg/ml avilamycin containing platesで生育が可能であった。 [PMID:11410376] avilamycin A生合成遺伝子クラスターの報告。 AviABC2:DrrB from S. peucetius [Proposed function:Antibiotic transport]
- aviB1 (Avil_00370, AF333038 35950-36954, +): putative 2-oxo acid dehydrogenase E1 component alpha subunit. eurekanate acetyl group; 3.3 modification reduction
  note: AviB1
  PMID 11410376: Biosynthesis of the orthosomycin antibiotic avilamycin A: deductions from the molecular analysis of the avi biosynthetic gene cluster of Streptomyces viridochromogenes Tu57 and production of new antibiotics. (Chem Biol. , 2001) PMID 15640214: Genes involved in formation and attachment of a two-carbon chain as a component of eurekanate, a branched-chain sugar moiety of avilamycin A. (Appl Environ Microbiol. , 2005) Curator's comment: [PMID:11410376] Avilamycin生合成遺伝子クラスターの報告。 AviB1: Pyruvate dehydrogenase (alpha chain) from C. magnum [Proposed function:Modification] AviB1とAviB2でvarious 2-oxo-acid dehydrogenase complexesを形成していると推測。 [PMID:15640214] AviB1,AviB2,AviO1,AviO2,AviO3の機能解析の報告。 各欠損株を作製し、NMRにて構造解析を行っている。 AviB1,AviB2は相同性や保存配列から、pyruvate dehydrogenaseのheterotetrameric E1 (alpha2beta2) complexであるとしている。 aviB1 mutantで検出したavilamycin誘導体はeurekanateのC-4 positionでacetyl groupを欠いていた。 AviB1,AviB2はpyruvate をacetyl carbanionへ変換する反応を担うタンパクをエンコードすると示した。 Related Reference ACC Q46142 PmId PMID 8206840: ( , ) Curator's comment: Clostridium magnum TPP-dependent acetoin dehydrogenase alpha-subunit_acoA acoA+acoB plasmidをE.coliへ導入。 acetoin dehydrogenase 活性を示した。